Operon: yncG
Species: Escherichia coli K-12 MG1655
Database: RegulonDB 14.5
Location: 1526247-1526864, forward strand
Promoter sequences: the transcription start is the capital letter

Genes in order:
1. yncG (b1454): putative glutathione S-transferase YncG

Transcription units:
- yncG, from promoter yncGp, start -19 from yncG, sequence acgaaaaaatgacaaatccttttgctggttaacctgtgtactgtcctacacttaatctttAaaagattgtgaggggcatat. Weak evidence.
